CDP-diacylglycerol diphosphatase (EC 3.6.1.26): catalytic mechanism

5-aminoimidazole ribotide (AIR) is a branch point metabolite in the biosynthetic pathways of purines and thiamin. Although AIR cannot be efficiently taken up by most bacteria, 5-aminoimidazole riboside (AIRs) can. Aminoimidazole riboside kinase catalyses the phosphorylation of AIRs into AIR to feed into purine and thiamin biosynthesis pathways.
Reference protein: Aminoimidazole riboside kinase, STM4066 (Q8ZKR2) of Salmonella typhimurium (strain LT2 / SGSC1412 / ATCC 700720)
Reaction: water (CHEBI:15377) + CDP-diacylglycerol(2-) (CHEBI:58332) => 1,2-diacyl-sn-glycerol 3-phosphate(2-) (CHEBI:58608) + cytidine 5'-monophosphate(2-) (CHEBI:60377) + 2 hydron (CHEBI:15378)

Catalytic residues:
- Asp252 (Asp252 in PDB 1tz3 chain A, CATH 3.40.1190.20): electrostatic stabiliser, proton shuttle (general acid/base)
- Gly249 (Gly249 in PDB 1tz3 chain A, CATH 3.40.1190.20), main-N: electrostatic stabiliser
- Ala250 (Ala250 in PDB 1tz3 chain A, CATH 3.40.1190.20), main-N: electrostatic stabiliser
- Gly251 (Gly251 in PDB 1tz3 chain A, CATH 3.40.1190.20), main-N: electrostatic stabiliser

Mechanism proposal 1 (rating 3 of 3): The mechanism proposed is mainly by homology to other ribokinases, such as human adenosine kinase. Asp 252 is a general base and deprotonates the 5' hydroxyl group of the ribose. The deprotonated hydroxyl attacks the gamma-phosphate of ATP in an inline displacement mechanism. The backbone amides of Gly 249, Ala 250, Gly 251 and Asp 252 act as an anion hole to stabilise negative charge build-up in the pentacovalent transition state. The products are AIR and ADP.
Step 1. 
References: Crystal Structure of an Aminoimidazole Riboside Kinase from Salmonella enterica (PMID:15458630)
